# RNF40 (ring finger protein 40)

Organism: Homo sapiens
Source: PhosphoSitePlus regulatory sites

Modified sites with a known effect (1):
- S114 phosphorylation: ALLRCHEsQGELSSA | function: ubiquitination | process: DNA repair, induced | note: induces H2B-K125 ubiquitylation | PMID 21362549

Protein type: EC 6.3.2.-; EC 6.3.2.19; Ligase; UBIQUITIN LIGASE; Ubiquitin conjugating system; Ubiquitin ligase
UniProt: O75150
